MNXR197047: reaction in the MetaNetX namespace

Reaction: 1D-myo-inositol 1,3,4,5,6-pentakisphosphate (MNXM1104075) + ATP (MNXM3) = a diphospho-1D-myo-inositol tetrakisphosphate (MNXM1372470) + ADP (MNXM40333)
Mass and charge balanced.
EC numbers: 2.7.1

The same reaction in each source database:
- MetaCyc RXN-4941: D-myo-inositol 1,3,4,5,6-pentakisphosphate + ATP => a diphospho-1D-myo-inositol tetrakisphosphate + ADP
